Pseudomonas aeruginosa PA14 (BioModels MODEL2205090001): Transport reactions (part 4 of 4)
Organism: Pseudomonas aeruginosa UCBPP-PA14
499 reactions and 486 genes.
The model assigns no subsystems; reactions are grouped by the KEGG pathway of their KEGG reaction, so a group may be only a fragment of its pathway.

reaction | equation | compartment | EC | gene rule | PMID
FACOAL140t2pp: Fatty-acid-CoA ligase (tetradecanoate transport via vectoral Co-A coupling) | ATP [cytosol] + CoA [cytosol] + H+ [periplasm] + Tetradecanoate (n-C14:0) [periplasm] → AMP [cytosol] + H+ [cytosol] + Diphosphate [cytosol] + Tetradecanoyl-CoA (n-C14:0CoA) [cytosol] | several | 6.2.1.-, 6.2.1.3 | PA14_21370 or PA14_21340 or PA14_31470 or PA14_13110 or PA14_48600 or PA14_43610 | -
TTDCEAtexi: Tetradecenoate transport via facilitated irreversible diffusion (extracellular to periplasm) | Tetradecenoate (n-C14:1) [extracellular space] → Tetradecenoate (n-C14:1) [periplasm] | several | - | PA14_47540 or PA14_60730 | -
FACOAL141t2pp: Fatty-acid-CoA ligase (tetradecenoate transport via vectoral Co-A coupling) | ATP [cytosol] + CoA [cytosol] + H+ [periplasm] + Tetradecenoate (n-C14:1) [periplasm] → AMP [cytosol] + H+ [cytosol] + Diphosphate [cytosol] + Tetradecenoyl-CoA (n-C14:1CoA) [cytosol] | several | 6.2.1.-, 6.2.1.3 | PA14_21370 or PA14_21340 or PA14_31470 or PA14_13110 or PA14_48600 or PA14_43610 | -
TYRtex: L-tyrosine transport via diffusion (extracellular to periplasm) | L-Tyrosine [extracellular space] ⇌ L-Tyrosine [periplasm] | several | 3.4.21.- | PA14_32270 | -
TYRt2rpp: L-tyrosine reversible transport via proton symport (periplasm) | H+ [periplasm] + L-Tyrosine [periplasm] ⇌ H+ [cytosol] + L-Tyrosine [cytosol] | several | - | PA14_38730 or PA14_53050 or PA14_15700 or PA14_39750 or PA14_25270 | -
UDCPPtppi: Undecaprenyl phosphate transport (cytoplasm to periplasm) | Undecaprenyl phosphate [periplasm] → Undecaprenyl phosphate [cytosol] | several | - | - | -
UREAtex: Urea transport via diffusion (extracellular to periplasm) | Urea [extracellular space] ⇌ Urea [periplasm] | several | - | - | -
UREAabcpp: Urea transport via ABC system (periplasm) | ATP [cytosol] + H2O [cytosol] + Urea [periplasm] → ADP [cytosol] + H+ [cytosol] + Phosphate [cytosol] + Urea [cytosol] | several | - | PA14_64270 and PA14_64280 and PA14_64290 and PA14_64300 and PA14_64310 | -
UREAtpp: Urea transport via facilitate diffusion (periplasm) | Urea [periplasm] ⇌ Urea [cytosol] | several | - | PA14_45060 | -
URItex: Uridine transport via diffusion (extracellular to periplasm) | Uridine [extracellular space] ⇌ Uridine [periplasm] | several | - | PA14_01770 or PA14_02060 | -
URIt2pp: Uridine transport in via proton symport (periplasm) | H+ [periplasm] + Uridine [periplasm] ⇌ H+ [cytosol] + Uridine [cytosol] | several | - | - | -
VALtex: L-valine transport via diffusion (extracellular to periplasm) | L-Valine [extracellular space] ⇌ L-Valine [periplasm] | several | - | G_PA14_16630 or G_PA14_26560 | -
VALabcpp: L-valine transport via ABC system (periplasm) | ATP [cytosol] + H2O [cytosol] + L-Valine [periplasm] → ADP [cytosol] + H+ [cytosol] + Phosphate [cytosol] + L-Valine [cytosol] | several | - | (PA14_50560 and PA14_50550 and PA14_50540 and PA14_50530 and PA14_50520) or (PA14_64860 and PA14_64870 and PA14_64890 and PA14_64900 and PA14_64880) | -
VALt2rpp: L-valine reversible transport via proton symport (periplasm) | H+ [periplasm] + L-Valine [periplasm] ⇌ H+ [cytosol] + L-Valine [cytosol] | several | - | PA14_39050 or PA14_43920 | -
VANLNtex: Vanillin transport via diffusion  extracellular to periplasm | Vanillin [extracellular space] ⇌ Vanillin [periplasm] | several | - | PA14_64720 | -
VNLNpp: Vanillinproton symport transport | H+ [periplasm] + Vanillin [periplasm] ⇌ H+ [cytosol] + Vanillin [cytosol] | several | - | PA14_64790 | -
VANLTtex: Vanillate transport via diffusion  extracellular to periplasm | Vanillate [extracellular space] ⇌ Vanillate [periplasm] | several | - | PA14_64720 or PA14_02980 | -
VANKpp: Vanillateproton symport transport | H+ [periplasm] + Vanillate [periplasm] ⇌ H+ [cytosol] + Vanillate [cytosol] | several | - | PA14_64790 | -
XANtex: Xanthine transport via diffusion (extracellular to periplasm) | Xanthine [extracellular space] ⇌ Xanthine [periplasm] | several | - | - | -
XANt2pp: Xanthine transport in via proton symport (periplasm) | H+ [periplasm] + Xanthine [periplasm] → H+ [cytosol] + Xanthine [cytosol] | several | - | PA14_04610 or PA14_61480 or PA14_44950 or PA14_26050 or PA14_02070 | -
BHBtpp: Transport of (r)-3-hydroxybutanoate [extraorganism-cytosol](passive) | (R)-3-Hydroxybutanoate [periplasm] + H+ [periplasm] → (R)-3-Hydroxybutanoate [cytosol] + H+ [cytosol] | several | - | PA14_38580 | -
RHA40tex: R 3 Hydroxy acid transport diffusion C40  extracellular to periplasm | (R)-3-Hydroxybutanoate [periplasm] ⇌ (R)-3-Hydroxybutanoate [extracellular space] | several | - | - | -
ASNtex: L-asparagine transport via diffusion (extracellular to periplasm) | L-Asparagine [extracellular space] ⇌ L-Asparagine [periplasm] | several | - | - | -
FBACabcpp: Ferribactin  ABC system  cytoplasm to periplasm | ATP [cytosol] + Ferribactin Pputida KT2440 specific [cytosol] + H2O [cytosol] → Ferribactin Pputida KT2440 specific [periplasm] + ADP [cytosol] + H+ [cytosol] + Phosphate [cytosol] | several | - | PA14_33690 | -
PYOVD2tex: Pyoverdine export system | ATP [cytosol] + H2O [cytosol] + Pyoverdine P putida specific [periplasm] → Pyoverdine P putida specific [extracellular space] + ADP [cytosol] + H+ [cytosol] + Phosphate [cytosol] | several | 3.6.3.- | PA14_33750 and PA14_33770 and PA14_33760 | -
FE3PYOVD2tonex: Ferrypioverdine  Pputida specific  Ton dependent transport | Ferrypyoverdine P putida KT2440 specific [extracellular space] + H+ [periplasm] → Ferrypyoverdine P putida KT2440 specific [periplasm] + H+ [cytosol] | several | - | PA14_09970 | -
CBItonex: Cobinamide transport via ton system (extermal) | Cobinamide [extracellular space] + H+ [periplasm] → Cobinamide [periplasm] + H+ [cytosol] | several | - | PA14_47800 | -
CBIuabcpp: Cobinamide transport via ABC system (uptake, periplasm) | Cobinamide [periplasm] + ATP [cytosol] + H2O [cytosol] → ADP [cytosol] + Cobinamide [cytosol] + H+ [cytosol] + Phosphate [cytosol] | several | 3.6.3.33, 3.6.3.34 | (PA14_11530 and PA14_62280 and PA14_62290) or (PA14_11530 and PA14_26360 and PA14_26400) | -
K2L4Aabcpp: KDO(2)-lipid IV A transport via ABC system (periplasm) | ATP [cytosol] + H2O [cytosol] + Pseudomonas aeruginosa KDO2-lipidA [cytosol] → ADP [cytosol] + H+ [cytosol] + Pseudomonas aeruginosa KDO2-lipidA [periplasm] + Phosphate [cytosol] | several | 3.6.3.- | PA14_66080 | -
K2L4Aabctex: KDO(2)-lipid IV A transport via ABC system (periplasm to extracellular) | ATP [cytosol] + H2O [cytosol] + Pseudomonas aeruginosa KDO2-lipidA [periplasm] → ADP [cytosol] + H+ [cytosol] + Pseudomonas aeruginosa KDO2-lipidA [extracellular space] + Phosphate [cytosol] | several | 3.6.3.- | PA14_14510 and PA14_14500 and PA14_57930 and PA14_57920 and PA14_07770 | -
ASO4rt2rpp: Arsenate reversible transport via symport (periplasm) | Arsenate [periplasm] + H+ [periplasm] ⇌ Arsenate [cytosol] + H+ [cytosol] | several | - | PA14_55770 or PA14_05870 | -
ASO3tex: Arsenite transport via diffusion (extracellular to periplasm) | Arsenite [extracellular space] ⇌ Arsenite [periplasm] | several | - | - | -
HG2abcpp: Mercury (Hg+2) ABC transporter (periplasm) | ATP [cytosol] + H2O [cytosol] + Hg2+ [cytosol] → ADP [cytosol] + H+ [cytosol] + Phosphate [cytosol] + Hg2+ [periplasm] | several | 3.6.3.3, 3.6.3.5 | PA14_16660 | -
MINCYCtpp: Minocycline transport via TolC system | Minocycline [periplasm] + H+ [periplasm] → Minocycline [extracellular space] + H+ [cytosol] | several | - | (PA14_05530 and PA14_05550 and PA14_05540) or (PA14_05530 and PA14_65750 and PA14_05540) | -
DOXRBCNtpp: Doxorubicin transport via TolC system | Doxorubicin [periplasm] + H+ [periplasm] → Doxorubicin [extracellular space] + H+ [cytosol] | several | - | (PA14_05530 and PA14_05550 and PA14_05540) or (PA14_05530 and PA14_65750 and PA14_05540) | -
FUSAtpp: Fusidic acid transport via TolC system | Fusidic acid [periplasm] + H+ [periplasm] → Fusidic acid [extracellular space] + H+ [cytosol] | several | - | (PA14_05530 and PA14_65750 and PA14_05540) or (PA14_05530 and PA14_65750) | -
GLNtex: L-glutamine transport via diffusion (extracellular to periplasm) | L-Glutamine [extracellular space] ⇌ L-Glutamine [periplasm] | several | - | - | -
GLNabcpp: L-glutamine transport via ABC system (periplasm) | ATP [cytosol] + L-Glutamine [periplasm] + H2O [cytosol] → ADP [cytosol] + L-Glutamine [cytosol] + H+ [cytosol] + Phosphate [cytosol] | several | 3.6.3.21, 3.6.3.- | (PA14_46910 and PA14_46920 and PA14_46950 and PA14_46930) or (PA14_67030 and PA14_67040 and PA14_67050) or (PA14_36200 and PA14_36220 and PA14_36230) | -
PALGSKT: Prealginate biosynthesis from KT2440 | 5 GDP D mannuronate [cytosol] + H2O [cytosol] → Prealginate KT2440 beta 1 4 linked copolymers of beta D mannuronic acid 5 units [periplasm] + 5 GDP [cytosol] + 5 H+ [periplasm] | several | - | PA14_18550 and PA14_18565 and PA14_18520 and PA14_18480 | -
PPItex_1: Diphosphate transporter  periplasm | Diphosphate [extracellular space] ⇌ Diphosphate [periplasm] | several | - | PA14_21620 | -
MALDtex: D-Malate transport via diffusion (extracellular to periplasm) | D-Malate [extracellular space] ⇌ D-Malate [periplasm] | several | - | - | -
DINStex: Deoxyinosine transport via diffusion (extracellular to periplasm) | Deoxyinosine [extracellular space] ⇌ Deoxyinosine [periplasm] | several | - | - | -
DURItex: Deoxyuridine transport via diffusion (extracellular to periplasm) | Deoxyuridine [extracellular space] ⇌ Deoxyuridine [periplasm] | several | - | - | -
CYTDtex: Cytidine transport via diffusion (extracellular to periplasm) | Cytidine [extracellular space] ⇌ Cytidine [periplasm] | several | - | - | -
THMtex: Thiamine transport via diffusion (extracellular to periplasm) | Thiamin [extracellular space] ⇌ Thiamin [periplasm] | several | - | - | -
DGSNtex: Deoxyguanosine transport via diffusion (extracellular to periplasm) | Deoxyguanosine [extracellular space] ⇌ Deoxyguanosine [periplasm] | several | - | - | -
DCYTtex: Deoxycytidine transport via diffusion (extracellular to periplasm) | Deoxycytidine [extracellular space] ⇌ Deoxycytidine [periplasm] | several | - | - | -
ASCBtex: L-ascorbate transport via diffusion (extracellular to periplasm) | L-Ascorbate [extracellular space] ⇌ L-Ascorbate [periplasm] | several | - | - | -
THMMPtex | Thiamin monophosphate [extracellular space] ⇌ Thiamin monophosphate [cytosol] | several | - | - | -
THMPPtex | Thiamine diphosphate [extracellular space] ⇌ Thiamine diphosphate [cytosol] | several | - | - | -
NADH16pp_q9 | 4 H+ [cytosol] + NADH [cytosol] + Ubiquinone-9 [cytosol] → 3 H+ [periplasm] + NAD+ [cytosol] + Ubiquinol-9 [cytosol] | several | 1.6.5.3 | PA14_30020 and PA14_30010 and PA14_29990 and PA14_29980 and PA14_29970 and PA14_29940 and PA14_29930 and PA14_29920 and PA14_29900 and PA14_29890 and PA14_29880 and PA14_29860 and PA14_29850 | -
BTDDtex: Butanediol transporter  external | R R 2 3 Butanediol [extracellular space] ⇌ R R 2 3 Butanediol [periplasm] | several | - | - | -
BTDDtpp: Butanediol  pasive diffusion | R R 2 3 Butanediol [periplasm] ⇌ R R 2 3 Butanediol [cytosol] | several | - | - | -
BTDD_SStex | (2S,3S)-Butane-2,3-diol [extracellular space] ⇌ (2S,3S)-Butane-2,3-diol [periplasm] | several | - | - | -
BTDDtpp_SS | (2S,3S)-Butane-2,3-diol [periplasm] ⇌ (2S,3S)-Butane-2,3-diol [cytosol] | several | - | - | -
BTDD_mesotex | Meso-2,3-Butanediol [extracellular space] ⇌ Meso-2,3-Butanediol [periplasm] | several | - | - | -
BTDDtpp_meso | Meso-2,3-Butanediol [periplasm] ⇌ Meso-2,3-Butanediol [cytosol] | several | - | - | -
ASO3t2pp: Arsenite transporter via proton antiport  periplasm | Arsenite [cytosol] + H+ [periplasm] → Arsenite [periplasm] + H+ [cytosol] | several | - | PA14_35110 | -
H2St1pp: H2s transport (periplasm) | Hydrogen sulfide [cytosol] → Hydrogen sulfide [periplasm] | several | - | - | -
H2Stex: H2s transport via diffusion (extracellular to periplasm) | Hydrogen sulfide [extracellular space] ⇌ Hydrogen sulfide [periplasm] | several | - | - | -
METtex: L-methionine transport via diffusion (extracellular to periplasm) | L-Methionine [extracellular space] ⇌ L-Methionine [periplasm] | several | - | - | -
METabcpp: L-methionine transport via ABC system (periplasm) | ATP [cytosol] + H2O [cytosol] + L-Methionine [periplasm] → ADP [cytosol] + H+ [cytosol] + L-Methionine [cytosol] + Phosphate [cytosol] | several | - | (PA14_72630 and PA14_72620 and PA14_72640) or (PA14_34260 and PA14_34270 and PA14_34280) | -
PIt7ipp: Phosphate transport in via three Na+ symporter (periplasm) | 3 Sodium [cytosol] + Phosphate [cytosol] → 3 Sodium [periplasm] + Phosphate [periplasm] | several | - | PA14_72230 | -
URAtex: Uracil transport via diffusion (extracellular to periplasm) | Uracil [extracellular space] ⇌ Uracil [periplasm] | several | - | - | -
URAt2pp: Uracil transport in via proton symport (periplasm) | Uracil [periplasm] + H+ [periplasm] → H+ [cytosol] + Uracil [cytosol] | several | - | PA14_61480 or PA14_44950 or PA14_04610 or PA14_26050 or PA14_02070 | -
SKMtex: Shikimate transport via diffusion (extracellular to periplasm) | Shikimate [extracellular space] ⇌ Shikimate [periplasm] | several | - | - | -
SKMt2pp: Shikimate transport in via proton symport (periplasm) | Shikimate [periplasm] + H+ [periplasm] → H+ [cytosol] + Shikimate [cytosol] | several | - | - | -
METDtex: D-methionine transport via diffusion (extracellular to periplasm) | D-Methionine [extracellular space] ⇌ D-Methionine [periplasm] | several | - | - | -
DODECtex | n-Dodecane [extracellular space] ⇌ n-Dodecane [periplasm] | several | - | - | -
DODECtpp | n-Dodecane [periplasm] ⇌ n-Dodecane [cytosol] | several | - | - | -
TETDECtex | n-Tetradecane [extracellular space] ⇌ n-Tetradecane [periplasm] | several | - | - | -
TETDECtpp | n-Tetradecane [periplasm] ⇌ n-Tetradecane [cytosol] | several | - | - | -
HEXDECtex | n-Hexadecane [extracellular space] ⇌ n-Hexadecane [periplasm] | several | - | - | -
HEXDECtpp | n-Hexadecane [periplasm] ⇌ n-Hexadecane [cytosol] | several | - | - | -
O2tex: Oxygen transport via diffusion (extracellular to periplasm) | O2 [extracellular space] ⇌ O2 [periplasm] | several | - | PA_s0001 | -
SERtex: L-serine transport via diffusion (extracellular to periplasm) | L-Serine [extracellular space] ⇌ L-Serine [periplasm] | several | - | - | -
SERt4pp: L-serine via sodium symport (periplasm) | Sodium [periplasm] + L-Serine [periplasm] → Sodium [cytosol] + L-Serine [cytosol] | several | - | PA14_38110 | -
BUTtex: Butyrate transport via diffusion (extracellular to periplasm) | Butyrate (n-C4:0) [extracellular space] ⇌ Butyrate (n-C4:0) [periplasm] | several | - | G_PA14_16630 or G_PA14_26560 | -
BUTt2rpp: Butyrate transport via proton symport, reversible (periplasm) | Butyrate (n-C4:0) [periplasm] + H+ [periplasm] ⇌ Butyrate (n-C4:0) [cytosol] + H+ [cytosol] | several | - | PA14_38610 | -
GLYC3Ptex: Glycerol-3-phosphate transport via diffusion (extracellular to periplasm) | Glycerol 3-phosphate [extracellular space] ⇌ Glycerol 3-phosphate [periplasm] | several | - | PA14_69130 | -
GLYC3Pabcpp: Sn-Glycerol 3-phosphate transport via ABC system (periplasm) | ATP [cytosol] + H2O [cytosol] + Glycerol 3-phosphate [periplasm] → ADP [cytosol] + Glycerol 3-phosphate [cytosol] + H+ [cytosol] + Phosphate [cytosol] | several | 3.6.3.20 | PA14_34390 or PA14_69130 | -
GLYC3Pt6pp: Glycerol-3-phosphate : phosphate antiporter (periplasm) | Phosphate [cytosol] + Glycerol 3-phosphate [periplasm] → Glycerol 3-phosphate [cytosol] + Phosphate [periplasm] | several | - | PA14_69130 | -
DALAtex: D-Alanine transport via diffusion (extracellular to periplasm) | D-Alanine [extracellular space] ⇌ D-Alanine [periplasm] | several | - | - | -
DALAt2pp: D-alanine transport in via proton symport (periplasm) | D-Alanine [periplasm] + H+ [periplasm] → D-Alanine [cytosol] + H+ [cytosol] | several | - | G_PA14_63480 | -
ACGLUtex | N-Acetyl-L-glutamate [extracellular space] ⇌ N-Acetyl-L-glutamate [periplasm] | several | - | - | -
ACGLUtpp | N-Acetyl-L-glutamate [periplasm] ⇌ N-Acetyl-L-glutamate [cytosol] | several | - | - | -
OXAtpp: OxalateH antiporter  periplasm | H+ [periplasm] + Oxalate [cytosol] → Oxalate [periplasm] + H+ [cytosol] | several | - | - | -
OXFOtex: Oxalate:Formate antiporter (extracellular to periplasm) | Oxalate [periplasm] → Oxalate [extracellular space] | several | - | - | -
NO3tex: Nitrate transport via diffusion (extracellular to periplasm) | Nitrate [extracellular space] ⇌ Nitrate [periplasm] | several | - | - | -
NO3abcpp: Nitrate transport via ABC system (periplasm) | ATP [cytosol] + H2O [cytosol] + Nitrate [periplasm] → ADP [cytosol] + H+ [cytosol] + Nitrate [cytosol] + Phosphate [cytosol] | several | 3.6.3.26 | PA14_34510 and PA14_34500 and PA14_34520 | -
NO3t2pp: Nitrate transport in via proton symport (periplasm) | H+ [periplasm] + Nitrate [periplasm] → H+ [cytosol] + Nitrate [cytosol] | several | - | PA14_13750 | -
NO3R1bpp_q8: Nitrate reductase (Ubiquinol-8) | Nitrate [periplasm] + Ubiquinol-8 [cytosol] → H2O [periplasm] + Nitrite [periplasm] + Ubiquinone-8 [cytosol] | several | 1.7.99.4 | PA14_49210 and PA14_49220 and PA14_49230 and PA14_49250 and PA14_49260 and PA14_49270 | -
NO3R1bpp_q9: Nitrate reductase (Ubiquinol-8) | Nitrate [periplasm] + Ubiquinol-9 [cytosol] → H2O [periplasm] + Nitrite [periplasm] + Ubiquinone-9 [cytosol] | several | 1.7.99.4 | PA14_49210 and PA14_49220 and PA14_49230 and PA14_49250 and PA14_49260 and PA14_49270 | -
NADNAQ_q8: H+-translocating NADH:quinone oxidoreductase | NADH [cytosol] + 2 H+ [cytosol] + Ubiquinone-8 [cytosol] → NAD+ [cytosol] + Ubiquinol-8 [cytosol] + H+ [periplasm] | several | 1.6.5.- | PA14_25280 and PA14_25305 and PA14_25320 and PA14_25330 and PA14_25340 and PA14_25350 | -
NADNAQ_q9: H+-translocating NADH:quinone oxidoreductase | NADH [cytosol] + 2 H+ [cytosol] + Ubiquinone-9 [cytosol] → NAD+ [cytosol] + Ubiquinol-9 [cytosol] + H+ [periplasm] | several | 1.6.5.- | PA14_25280 and PA14_25305 and PA14_25320 and PA14_25330 and PA14_25340 and PA14_25350 | -
GLYCLTtex: Glycolate transport via diffusion (extracellular to periplasm) | Glycolate [periplasm] → Glycolate [extracellular space] | several | - | - | -
PYOH2tex | reduced pyocyanin [cytosol] → reduced pyocyanin [extracellular space] | several | - | - | -
PYOtex | pyocyanin [extracellular space] → pyocyanin [cytosol] | several | - | - | -
5MEPCAtex | 5-methylphenazine-1-carboxylic acid betaine [cytosol] + H+ [extracellular space] ⇌ 5-methylphenazine-1-carboxylic acid betaine [extracellular space] + H+ [cytosol] | several | - | PA14_09540 and PA14_09530 and PA14_09530 and PA14_09520 and PA14_09500 | -
H2O2tex: Hydrogen peroxide transport via diffusion (external) | H2O2 [extracellular space] ⇌ Hydrogen peroxide [periplasm] | several | - | - | -
PCAtex | phenazine-1-carboxylic acid [extracellular space] → phenazine-1-carboxylic acid [cytosol] | several | - | - | -
PCAH2tex | reduced phenazine-1-carboxylic acid [cytosol] → reduced phenazine-1-carboxylic acid [extracellular space] | several | - | - | -
TYMtex: Tyramine transport via diffusion (extracellular to periplasm) | Tyramine [extracellular space] ⇌ Tyramine [periplasm] | several | - | - | -
TYMtpp | Tyramine [periplasm] ⇌ Tyramine [cytosol] | several | - | - | -
CIO3pp_q8 | 3 H+ [cytosol] + 0.5 O2 [cytosol] + Ubiquinol-8 [cytosol] → H2O [cytosol] + Ubiquinone-8 [cytosol] + 3 H+ [periplasm] | several | 1.10.3.- | PA14_13030 and PA14_13040 | -
CIO3pp_q9 | 3 H+ [cytosol] + 0.5 O2 [cytosol] + Ubiquinol-9 [cytosol] → H2O [cytosol] + Ubiquinone-9 [cytosol] + 3 H+ [periplasm] | several | 1.10.3.- | PA14_13030 and PA14_13040 | -
CYTBO3_4pp_q8: Cytochrome oxidase bo3 (ubiquinol-8: 4 protons) (periplasm) | 4 H+ [cytosol] + 0.5 O2 [cytosol] + Ubiquinol-8 [cytosol] → H2O [cytosol] + 4 H+ [periplasm] + Ubiquinone-8 [cytosol] | several | 1.10.3.-, 2.5.1.- | PA14_47210 and PA14_47190 and PA14_47180 and PA14_47160 and PA14_47150 | -
CYTBO3_4pp_q9 | 4 H+ [cytosol] + 0.5 O2 [cytosol] + Ubiquinol-9 [cytosol] → H2O [cytosol] + 4 H+ [periplasm] + Ubiquinone-9 [cytosol] | several | 1.10.3.-, 2.5.1.- | PA14_47210 and PA14_47190 and PA14_47180 and PA14_47160 and PA14_47150 | -
ACACtex: Acetoacetate transport via diffusion (extracellular to periplasm) | Acetoacetate [extracellular space] ⇌ Acetoacetate [periplasm] | several | - | - | -
ACACt2pp: Acetoacetate transport via proton symport  (periplasm) | Acetoacetate [periplasm] + H+ [periplasm] ⇌ Acetoacetate [cytosol] + H+ [cytosol] | several | - | PA14_38610 | -
BALAtex: Beta-alanine transport via diffusion (extracellular to periplasm) | Beta-Alanine [extracellular space] ⇌ Beta-Alanine [periplasm] | several | - | - | -
BALAt2pp: Beta-alanine transport in via proton symport (periplasm) | Beta-Alanine [periplasm] + H+ [periplasm] → Beta-Alanine [cytosol] + H+ [cytosol] | several | - | PA14_01580 | -
FRUtex: D-fructose transport via diffusion (extracellular to periplasm) | D-Fructose [extracellular space] ⇌ D-Fructose [periplasm] | several | - | PA14_23030 or PA14_34960 | -
FRUptspp: D-fructose transport via PEP:Pyr PTS (periplasm) | D-Fructose [periplasm] + Phosphoenolpyruvate [cytosol] → D-Fructose 1-phosphate [cytosol] + Pyruvate [cytosol] | several | - | PA14_18250 and PA14_18275 | -
SPMDtex: Spermidine transport via diffusion (extracellular to periplasm) | Spermidine [extracellular space] ⇌ Spermidine [periplasm] | several | - | - | -
SPMDabcpp: Spermidine transport via ABC system (periplasm) | ATP [cytosol] + H2O [cytosol] + Spermidine [periplasm] → ADP [cytosol] + H+ [cytosol] + Phosphate [cytosol] + Spermidine [cytosol] | several | 3.6.3.31 | (PA14_07850 and PA14_07860 and PA14_07890 and PA14_07900 and PA14_07870) or (PA14_03930 and PA14_03940 and PA14_03950 and PA14_03960) or (PA14_03920 and PA14_03940 and PA14_03950 and PA14_03960) or (PA14_03940 and PA14_03950 and PA14_03960) or (PA14_03940 and PA14_03950 and PA14_03960) or (PA14_29090 and PA14_03940 and PA14_03950 and PA14_03960) or (PA14_21910 and PA14_21930 and PA14_21920 and PA14_21960) or (PA14_04250 and PA14_04240 and PA14_04230 and PA14_04220) or (PA14_17610 and PA14_17620 and PA14_17630 and PA14_17640) | -
SPMDt3pp: Spermidine transport out via proton antiport (periplasm) | Spermidine [cytosol] + H+ [periplasm] → H+ [cytosol] + Spermidine [periplasm] | several | - | PA14_44520 and PA14_44530 | -
23DHBSpp: Transport of 23dhbzs (to cytosol) | 2,3-dihydroxybenzoylserine [periplasm] → 2,3-dihydroxybenzoylserine [cytosol] | several | - | - | -
CMtex: Chloramphenicol transport via diffusion (extracellular to periplasm) | Chloramphenicol [extracellular space] ⇌ Chloramphenicol [periplasm] | several | - | - | -
CMtpp: Chloramphenicol transport via TolC system | Chloramphenicol [periplasm] + H+ [periplasm] → H+ [cytosol] + Chloramphenicol [extracellular space] | several | - | (PA14_05530 and PA14_05540 and PA14_05550) or (PA14_57880 and PA14_57870 and PA14_57850) | -
CRO4abcpp: Chromate transport via ABC system (periplasm) | ATP [cytosol] + H2O [cytosol] + Chromate [periplasm] → ADP [cytosol] + H+ [cytosol] + Phosphate [cytosol] + Chromate [cytosol] | several | 3.6.3.25 | (PA14_03650 and PA14_03700 and PA14_03680 and PA14_03670) or (PA14_03650 and PA14_03680 and PA14_03670 and PA14_45110) | -
CRO4t3pp: Chromate transport out via proton antiport (cytoplasm to periplasm) | H+ [periplasm] + Chromate [cytosol] → H+ [cytosol] + Chromate [periplasm] | several | - | PA14_55740 | -
CYSabcpp: L-cysteine uptake via ABC system (periplasm) | ATP [cytosol] + H2O [cytosol] + L-Cysteine [periplasm] → ADP [cytosol] + L-Cysteine [cytosol] + H+ [cytosol] + Phosphate [cytosol] | several | 3.6.3.21 | PA14_04080 and PA14_04090 | -
CYStpp: L-cysteine export via facilitated transport | L-Cysteine [cytosol] → L-Cysteine [periplasm] | several | - | PA14_63190 | -
GTHRDabc2pp: Glutathione export via ABC system (cytoplasm to periplasm) | ATP [cytosol] + Reduced glutathione [cytosol] + H2O [cytosol] → ADP [cytosol] + H+ [cytosol] + Phosphate [cytosol] + Reduced glutathione [periplasm] | several | - | G_PA14_40240 | -
GTHRDabcpp: Reduced glutathione via ABC system (periplasm) | ATP [cytosol] + H2O [cytosol] + Reduced glutathione [periplasm] → ADP [cytosol] + Reduced glutathione [cytosol] + H+ [cytosol] + Phosphate [cytosol] | several | - | G_PA14_41160 | -
MELIBt2pp: Melibiose transport in via symport (periplasm) | H+ [periplasm] + Melibiose [periplasm] → H+ [cytosol] + Melibiose [cytosol] | several | - | - | -
MELIBt3ipp: Melibiose transport in via antiport (periplasm) | Melibiose [cytosol] + H+ [periplasm] → H+ [cytosol] + Melibiose [periplasm] | several | - | PA14_10750 | -
THRabcpp: L-threonine transport via ABC system (periplasm) | ATP [cytosol] + H2O [cytosol] + L-Threonine [periplasm] → ADP [cytosol] + H+ [cytosol] + Phosphate [cytosol] + L-Threonine [cytosol] | several | - | PA14_50560 and PA14_50550 and PA14_50540 and PA14_50530 and PA14_50520 | -
THRt2pp: L-threonine efflux transport via proton antiport (periplasm) | L-Threonine [cytosol] + H+ [periplasm] → H+ [cytosol] + L-Threonine [periplasm] | several | - | PA14_26160 or PA14_29100 or PA14_46700 | -
THRt4pp: L-threonine  via sodium symport (periplasm) | Sodium [periplasm] + L-Threonine [periplasm] → Sodium [cytosol] + L-Threonine [cytosol] | several | - | PA14_38110 | -
TTRCYCtex: Tetracycline transport via diffusion (extracellular to periplasm) | Tetracycline [extracellular space] ⇌ Tetracycline [periplasm] | several | - | - | -
TTRCYCtpp: Tetracycline transport via TolC system | H+ [periplasm] + Tetracycline [periplasm] → H+ [cytosol] + Tetracycline [extracellular space] | several | - | (PA14_05530 and PA14_05540 and PA14_05550) or (PA14_57880 and PA14_57870 and PA14_57850) | -
RFAMPtpp: Rifampin transport via TolC system | Rifampin [periplasm] + H+ [periplasm] → Rifampin [extracellular space] + H+ [cytosol] | several | - | (PA14_05530 and PA14_65750 and PA14_05540) or (PA14_05530 and PA14_65750) | -
RFAMPtex: Rifampin transport via diffusion (extracellular to periplasm) | Rifampin [extracellular space] ⇌ Rifampin [periplasm] | several | - | PA_s0001 | -
NOVBCNtpp: Novobiocin transport via TolC system | Novobiocin [periplasm] + H+ [periplasm] → Novobiocin [extracellular space] + H+ [cytosol] | several | - | PA14_05530 and PA14_05550 and PA14_05540 | -
NOVBCNtex: Novobiocin transport via diffusion (extracellular to periplasm) | Novobiocin [extracellular space] ⇌ Novobiocin [periplasm] | several | - | PA_s0001 | -